A compound

[Properties]
- Formula: C30H34N2O19
- Exact mass: 726.1756
- Mol weight: 726.59

[Reactions]
- cyclo-Dopa-glucuronylglucoside + Betalamic acid <=> this compound + H2O (R08818)
- this compound + 1-O-Feruloyl-beta-D-glucose <=> Celosianin II + D-Glucose (R08819, EC 2.3.1.-)
- Betanin + UDP-glucuronate <=> this compound + UDP (R08824, EC 2.4.1.-)

[Pathways]
- Betalain biosynthesis (map00965)
- Metabolic pathways (map01100)
- Biosynthesis of secondary metabolites (map01110)

[Modules]
- Betacyanin biosynthesis, L-tyrosine => this compound (M00961)

[Classification]
- Phytochemical compounds > Amino acid related compounds > Betalains > Betacyanins

Name of this compound: Amaranthin
KEGG compound C08537

[Cross-references]
- CAS: 15167-84-7
- PubChem: 10730
- ChEBI: 2621
- KNApSAcK: C00001581
- NIKKAJI: J139.428B
